EC 3.4.22.B70: SENP1 peptidase (BRENDA) (part 1 of 3)
Reaction: The enzyme catalyzes two essential functions in the SUMO pathway: processing of full-length SUMO-1, SUMO-2 and SUMO-3 to their mature forms and deconjugation of SUMO-1, SUMO-2 and SUMO-3 from targeted proteins. Deconjugates SUMO-1 from homeodomain-interacting protein kinase 2. Deconjugates SUMO-1 from histone deacetylase 1, which decreases its transcriptional repression activity. Cleavage of Gly97-/-His98 bond in the SUMO-1 precursor with release of the propeptide His-Ser-Thr-Val. Cleavage of Gly93-/-Val94 bond in the SUMO-2 precursor with release of the propeptide Val94-Thyr. Cleavage of the Gly92-/-Val93 in the SUMO-3 precursor with release of the propeptide Pro-Glu-Ser-Ser-Leu-Ala-Gly-His-Ser-Phe.
Class: Hydrolases > Acting on peptide bonds (peptidases) > Cysteine endopeptidases
Synonyms: C13orf22l, SENP, SENP1, sentrin-specific protease 1, sentrin/SUMO-specific protease 1, small ubiquitin-like modifier protein-specific protease 1, small ubiquitin-related modifier-specific isopeptidase, SUMO isopeptidase, SUMO protease, SUMO protein-specific protease 1, SUMO-specific isopeptidase, SUMO-specific protease, SUMO-specific protease 1, ubiquitin-specific protease-like 1, USPL1

Protein:
- Homo sapiens, Danio rerio [Bawa-Khalfe 2007, Brems-Eskildsen 2010, Xu 2011, Bailey 2004, Shin 2010, Qiao 2011, Chen 2012, Yan 2016, Chen 2013, Schulz 2012, Cai 2012, Chow 2014, Chen 2014, Chow 2012, Wu 2014, Ma 2014, Zhang 2017]
- 129S6 genetic background or mixed 129S6/C57Bl6 mice; Mus musculus [Sharma 2013]
- Senp1 (P59110); Mus musculus [Cheng 2007, Dai 2011, Bawa-Khalfe 2010, Yu 2010, Huang 2019, Zhang 2016]
- SENP1 (Q9P0U3); Homo sapiens [Xu 2006, Shen 2006a, Yates 2008, Ohbayashi 2008, Xu 2005, Shen 2006b, Witty 2010, Li 2008, Kim 2005, Xu 2010, Cheng 2004, Kaikkonen 2009, Plant 2010, Liu 2014, Cubenas-Potts 2013, Xia 2016, Rodriguez-Castaneda 2018]
- USPL1 (Q5W0Q7); Homo sapiens [Schulz 2012]

Natural substrates and products:
- enzyme USPL1 neither binds nor cleaves ubiquitin, but is a potent SUMO isopeptidase both in vitro and in cells; Danio rerio, Homo sapiens [Schulz 2012]
- nucleoporin Nup153 binds to SENP1 by interacting with the unique N-terminal domain of Nup153 as well as a specific region within the C-terminal FG-rich region. Nup153 is a substrate for SUMOylation, with this modification kept in check by the SUMO protease; Homo sapiens [Chow 2012]
- the enzyme SUMO protease removes SUMO conjugate from proteins; Homo sapiens [Chen 2013]
- (SUMO-1)-androgen receptor conjugate + H2O -> SUMO-1 + androgen receptor conjugate (SENP1 markedly contributes to the androgen-stimulated proliferation of prostate cancer cells); Homo sapiens [Kaikkonen 2009]
- (SUMO-1)-histone deacetylase 1 conjugate + H2O -> SUMO-1 + histone deacetylase 1 (SENP1 regulates that androgen receptor-dependent transcription through desumoylation of histone deacetylase 1 (HDAC1)); Homo sapiens [Cheng 2004]
- (SUMO-1)-homeodomain-interacting protein kinase 2 conjugate + H2O -> SUMO-1 + homeodomain-interacting protein kinase 2 conjugate (desumoylation of homeodomain-interacting protein kinase 2 (HIPK2) may be regulated by the cytoplasmic-nuclear shuttling of SENP1. Desumoylation induces dissociation of homeodomain-interacting protein kinase 2 conjugate from nuclear bodies); Homo sapiens [Kim 2005]
- (SUMO-1)-K2P1 potassium channel + H2O -> SUMO-1 + K2P1 potassium channel (silent K2P1 channels in excised plasma membrane patches are activated by SENP1); Homo sapiens [Plant 2010]
- Pin1 + H2O -> ? (Pin1 is SUMOylated on Lys6 in the WW domain and on Lys63 in the PPIase domain, deSUMOlation by SENP1); Homo sapiens [Chen 2013]
- pro-small ubiquitin-related modifier + H2O -> small ubiquitin-related modifier + ? (SENP1 processes the precursor SUMO to its mature form by catalyzing the cleavage of a scissile peptide bond); Homo sapiens [Qiao 2011]
- Sharp-1 protein + H2O -> ? (deSUMOylation by the enzyme); Homo sapiens [Liu 2014]
- small ubiquitin-related modifier-protein + H2O <=> small ubiquitin-related modifier-protein + protein (SUMO-specific proteases, SENPs, reversibly remove small ubiquitin-related modifier-protein, SUMO, from the SUMOylated proteins); Homo sapiens [Qiao 2011]
- SUMO-1 precursor + H2O -> SUMO-1 + His-Ser-Thr-Val (cleavage of the -Gly-Gly-/-His-Ser-Thr-Val bond. The maturation reaction is the first committed step for subsequent sumoylation); Homo sapiens [Xu 2005]
- SUMO-2 precursor + H2O -> SUMO-2 + Val-Tyr (cleavage of the -Gly-Gly-/-Val-Tyr. The maturation reaction is the first committed step for subsequent sumoylation); Homo sapiens [Xu 2005]
- SUMO-3 precursor + H2O -> SUMO-3 + Val-Pro-Glu-Ser-Ser-Leu-Ala-Gly-His-Ser-Phe (cleavage of the -Gly-Gly-/-Val-Pro-Glu-Ser-Ser-Leu-Ala-Gly-His-Ser-Phe bond. The maturation reaction is the first committed step for subsequent sumoylation); Homo sapiens [Xu 2005]
- SUMO-Elk-1 conjugate + H2O -> SUMO + Elk-1 (SENP1 participates in the dynamic regulation of Elk-1 SUMOylation); Homo sapiens [Witty 2010]
- SUMO-GATA 1 conjugate + H2O -> SUMO + GATA1 (SENP1 promotes GATA1 activation and subsequent erythropoiesis by deSUMOylating GATA1); Mus musculus [Yu 2010]
- SUMO-hypoxia-inducible factor 1 conjugate + H2O -> SUMO + hypoxia-inducible factor 1; Homo sapiens [Xu 2010]
- SUMO-hypoxia-inducible factor 1 conjugate + H2O -> SUMO + hypoxia-inducible factor 1 (deSUMOylation plays a critical role in prostate pathogenesis through induction of HIF1alpha-dependent angiogenesis and enhanced cell proliferation); Mus musculus [Bawa-Khalfe 2010]
- SUMO-STAT3 protein conjugate + H2O -> SUMO + STAT3 protein; Homo sapiens [Ohbayashi 2008]
- SUMO1ylated protein + H2O -> SUMO1 + protein (main substrate); Mus musculus [Sharma 2013]
- SUMO2ylated protein + H2O -> SUMO2 + protein; Mus musculus [Sharma 2013]
- SUMO3ylated protein + H2O -> SUMO3 + protein; Mus musculus [Sharma 2013]

Substrates and products:
- SENP1 appears catalytically competent in their apo forms. Upon SUMO interaction, local conformational rearrangement of Trp465, His529 and Trp534 occurs, while Cys603 separates from the catalytic triad to attack the carbonyl-C of Gly97 of SUMO. After the cleavage event, SUMO is released from the complex and converted into its apo form ready for the next reaction cycle; Homo sapiens [Xu 2006]
- SENP1 is potent in removing both SUMO-1 and SUMO-2 from cellular proteins. SENP1 does not seem to differentiate between SUMO-1 and SUMO-2; Homo sapiens [Kaikkonen 2009]
- enzyme USPL1 binds SUMO but not ubiquitin, no activity with ubiquitin-7-amido-4-methylcoumarin; Danio rerio, Homo sapiens [Schulz 2012]
- recombinant enzyme Senp1 can deconjugate terminal Sumo1 moieties on poly-Sumo2/3 chains; Mus musculus [Sharma 2013]
- the enzyme SENP1 interacts with SUMO1-FL, SUMO1-GG, SUMO11-92 (containing residues 1-92, with C-terminus truncated) or peptides corresponding to the C-terminus of SUMO1. The exchange rates between free SENP1 and SENP1 in complex with SUMO1-FL or SUMO1-GG are mostly slow to intermediate, relative to the NMR chemical shift timescale, and both SUMO-GG and SUMO-FL produce similar chemical shift perturbation. The beta-grasp domain of SUMO1 interacts with enzyme SENP1 in a manner similar to that in the context of SUMO1-FL, effects of beta-grasp domain on the enzyme, overview; Homo sapiens [Chen 2014]
- (SUMO-1)-androgen receptor conjugate + H2O -> SUMO-1 + androgen receptor conjugate; Homo sapiens [Kaikkonen 2009]
- (SUMO-1)-histone deacetylase 1 conjugate + H2O -> SUMO-1 + histone deacetylase 1; Homo sapiens [Cheng 2004]
- (SUMO-1)-homeodomain-interacting protein kinase 2 conjugate + H2O -> SUMO-1 + homeodomain-interacting protein kinase 2 conjugate; Homo sapiens [Kim 2005]
- (SUMO-1)-K2P1 subunit of potassium channel + H2O -> SUMO-1 + K2P1 subunit of potassium channel (SUMO1 is conjugated to the epsilon-amino group of Lys274 of the K2P1 potassium channel. When mutated to Gln, Arg, Glu, Asp, Cys, or Ala, the channels are constitutively active and insensitive to SUMO1 and SENP1. Wild-type channels in plasma membrane have two K2P1 subunits and assemble with two SUMO1 monomers. Although channels engineered with one Lys274 site carry just one SUMO1 they are activated and silenced by SENP1 and SUMO1 like wild-type channels); Homo sapiens [Plant 2010]
- (SUMO-1)-Ran GTPase-activating protein 1 conjugate + H2O -> SUMO-1 + Ran GTPase-activating protein 1 (rates at which SUMO-1, SUMO-2 and SUMO-3 are deconjugated from RanGAP1 are indistinguishable); Homo sapiens [Shen 2006b]
- (SUMO-1)-RanGAP1 conjugate + H2O -> SUMO-1 + RanGAP1 (SENP1 binding is accompanied by a conformational change in the substrate); Homo sapiens [Shen 2006a]
- (SUMO-2)-Ran GTPase-activating protein 1 conjugate + H2O -> SUMO-2 + Ran GTPase-activating protein 1 (rates at which SUMO-1, SUMO-2 and SUMO-3 are deconjugated from RanGAP1 are indistinguishable); Homo sapiens [Shen 2006b]
- (SUMO-2)-RanGAP1 conjugate + H2O -> SUMO-2 + RanGAP1 (SENP1 binding is accompanied by a conformational change in the substrate); Homo sapiens [Shen 2006a]
- (SUMO-2)n-glutathione S-transferase-promyelocytic leukemia protein conjugate + H2O -> ? (glutathione S-transferase-promyelocytic leukemia protein bearing a polymeric chain of SUMO-2); Homo sapiens [Shen 2006b]
- (SUMO-3)-Ran GTPase-activating protein 1 conjugate + H2O -> SUMO-3 + Ran GTPase-activating protein 1 (rates at which SUMO-1, SUMO-2 and SUMO-3 are deconjugated from RanGAP1 are indistinguishable); Homo sapiens [Shen 2006b]
- CrSUMO148 precursor + H2O -> CrSUMO148 + peptide (CrSUMO148 is a SUMO homolog from Chlamydomonas reinhardtii with 148 amino acids. SENP1 solely cleaves CrSUMO148 at the peptide bond after the first diglycine motif, although there are four putative cleavage sites in the primary amino acid sequence); Homo sapiens [Shin 2010]
- CrSUMO148-conjugated protein + H2O -> CrSUMO148 + protein (CrSUMO96 is a SUMO homolog from Chlamydomonas reinhardtii with 148 amino acids); Homo sapiens [Shin 2010]
- CrSUMO96 precursor + H2O -> CrSUMO96 + peptide (CrSUMO96 is a SUMO homolog from Chlamydomonas reinhardtii with 96 amino acids. SENP1 shows more processing activity for CrSUMO97 than for CrSUMO96); Homo sapiens [Shin 2010]
- CrSUMO96-conjugated protein + H2O -> CrSUMO96 + protein (CrSUMO96 is a SUMO homolog from Chlamydomonas reinhardtii with 96 amino acids); Homo sapiens [Shin 2010]
- CrSUMO97 precursor + H2O -> CrSUMO97 + peptide (CrSUMO97 is a SUMO homolog from Chlamydomonas reinhardtii with 97 amino acids. SENP1 shows more processing activity for CrSUMO97 than for CrSUMO96); Homo sapiens [Shin 2010]
- CrSUMO97-conjugated protein + H2O -> CrSUMO97 + protein (CrSUMO96 is a SUMO homolog from Chlamydomonas reinhardtii with 97 amino acids); Homo sapiens [Shin 2010]
- Pin1 + H2O -> ? (Pin1 is SUMOylated on Lys6 in the WW domain and on Lys63 in the PPIase domain, deSUMOlation by SENP1. SENP1 is more efficient in deSUMOylating Pin1 than SENP2, whereas SENP3 is barely active); Homo sapiens [Chen 2013]
- polyCrSUMO148 + H2O -> ? (CrSUMO148 is a SUMO homolog from Chlamydomonas reinhardtii with 148 amino acids. polyCrSUMO148 chains aree completely deconjugated by SENP1); Homo sapiens [Shin 2010]
- polyCrSUMO96 + H2O -> ? (CrSUMO96 is a SUMO homolog from Chlamydomonas reinhardtii with 96 amino acids. polyCrSUMO96 chains aree completely deconjugated by SENP1. SENP1 displays a similar efficiency to deconjugate either polymeric CrSUMO96 or CrSUMO97 chains); Homo sapiens [Shin 2010]
- polyCrSUMO97 + H2O -> ? (CrSUMO97 is a SUMO homolog from Chlamydomonas reinhardtii with 97 amino acids. polyCrSUMO97 chains aree completely deconjugated by SENP1. SENP1 displays a similar efficiency to deconjugate either polymeric CrSUMO96 or CrSUMO97 chains); Homo sapiens [Shin 2010]
- SUMO-1 precursor + H2O -> SUMO-1 + His-Ser-Thr-Val (SENP1 is capable of processing all SUMO-1, -2 and -3 in vitro but with different efficiencies. Cleavage of the -Gly-Gly-/-His-Ser-Thr-Val bond. Over 90% of SUMO-1 is hydrolysed); Homo sapiens [Xu 2005]
- SUMO-1 precursor + H2O -> SUMO-1 + His-Ser-Thr-Val (SENP1 preferentially processes SUMO-1 over SUMO-2. Discrimination between unprocessed SUMO-1 and SUMO-2 by SENP1 is based on a catalytic step rather than substrate binding. SENP1 binding is accompanied by a conformational change in the substrate); Homo sapiens [Shen 2006a]
- SUMO-1 precursor + H2O -> SUMO-1 + His-Ser-Thr-Val (pre-SUMO-1 is processed rapidly); Homo sapiens [Shen 2006b]
- SUMO-2 precursor + H2O -> SUMO-2 + Val-Tyr (SENP1 is capable of processing all SUMO-1, -2 and -3 in vitro but with different efficiencies. Over 90% of SUMO-2 is hydrolysed. Cleavage of the -Gly-Gly-/-Val-Tyr); Homo sapiens [Xu 2005]
- SUMO-2 precursor + H2O -> SUMO-2 + Val-Tyr (SENP1 preferentially processes SUMO-1 over SUMO-2. Discrimination between unprocessed SUMO-1 and SUMO-2 by SENP1 is based on a catalytic step rather than substrate binding. SENP1 binding is accompanied by a conformational change in the substrate); Homo sapiens [Shen 2006a]
- SUMO-2 precursor + H2O -> SUMO-2 + Val-Tyr (pre-SUMO-2 is processed slowly); Homo sapiens [Shen 2006b]
- SUMO-3 precursor + H2O -> SUMO-3 + Val-Pro-Glu-Ser-Ser-Leu-Ala-Gly-His-Ser-Phe (SENP1 is capable of processing all SUMO-1, -2 and -3 in vitro but with different efficiencies. 50% of SUMO-3 is hydrolysed. Cleavage of the -Gly-Gly-/-Val-Pro-Glu-Ser-Ser-Leu-Ala-Gly-His-Ser-Phe bond); Homo sapiens [Xu 2005]
- SUMO-3 precursor + H2O -> SUMO-3 + Val-Pro-Glu-Ser-Ser-Leu-Ala-Gly-His-Ser-Phe (pre-SUMO-3 is processed at an intermediate rate); Homo sapiens [Shen 2006b]
- SUMO-7-amido-4-methylcoumarin + H2O -> SuMo + 7-amino-4-methylcoumarin; Danio rerio, Homo sapiens [Schulz 2012]
- SUMO-Elk-1 conjugate + H2O -> SUMO + Elk-1; Homo sapiens [Witty 2010]
- SUMO-GATA 1 conjugate + H2O -> SUMO + GATA1; Mus musculus [Yu 2010]
- SUMO-homeodomain-interacting protein kinase 1 conjugate + H2O -> SUMO + homeodomain-interacting protein kinase 1 conjugate; Homo sapiens [Li 2008]
- SUMO-hypoxia-inducible factor 1 conjugate + H2O -> SUMO + hypoxia-inducible factor 1; Mus musculus [Bawa-Khalfe 2010]
- SUMO1ylated protein + H2O -> SUMO1 + protein; Mus musculus [Sharma 2013]
- SUMOylated androgen receptor + H2O -> androgen receptor + SUMO1 (deconjugation); Homo sapiens [Wu 2014]
- SUMOylated CD45 + H2O -> ? (SENP1 can deconjugate SUMOylated CD45); Mus musculus [Huang 2019]
- SUMOylated peroxisome proliferator-activated receptor coactivator 1alpha + H2O -> deSUMOylated peroxisome proliferator-activated receptor coactivator 1alpha + SUMO1 (deSUMOylation); Homo sapiens [Cai 2012]

Metals and ions:
- Ca2+ (the enzyme effectively removes SUMO-1 moiety, in the presence of Ca2+ rather than Mn2+, from the sumoylated homeodomain-interacting protein kinase 2 conjugate); Homo sapiens [Kim 2005]
- Mn2+ (the enzyme effectively removes SUMO-1 moiety, in the presence of Ca2+ rather than Mn2+, from the sumoylated homeodomain-interacting protein kinase 2 conjugate); Homo sapiens [Kim 2005]

Activators (+):
- desumoylation is enhanced either by the forced translocation of SENP1 into the nucleus or by the SENP1 NES (nuclear export sequence) mutant; Homo sapiens [Kim 2005]

Inhibitors (-):
- 2-(4-chlorophenyl)-2-oxoethyl 4-benzamidobenzoate derivatives, evaluation of a class of SENP1 inhibitors by virtual screening, synthesis and biological evaluation, structure-activity relationship, overview; Homo sapiens [Chen 2012]
- design, synthesis, and biological evaluation of benzodiazepine-based SUMO-specific protease 1 inhibitors, structureactivity relationship, overview; Homo sapiens [Qiao 2011]
- (2Z)-3-(naphthalen-2-yl)-N-[2-oxo-1-(2-oxoethyl)-5-phenyl-2,3-dihydro-1H-1,4-benzodiazepin-3-yl]prop-2-enamide; Homo sapiens [Qiao 2011]
- 1-(1H-indol-3-ylmethyl)-3-[2-oxo-1-(2-oxoethyl)-5-phenyl-2,3-dihydro-1H-1,4-benzodiazepin-3-yl]urea (3% inhibition at 0.02 mM); Homo sapiens [Qiao 2011]
- 1-(3-hydroxy-4-methylphenyl)-3-[2-oxo-1-(2-oxoethyl)-5-phenyl-2,3-dihydro-1H-1,4-benzodiazepin-3-yl]urea (5% inhibition at 0.02 mM); Homo sapiens [Qiao 2011]
- 1-(5-aminopentyl)-3-[2-oxo-1-(2-oxoethyl)-5-phenyl-2,3-dihydro-1H-1,4-benzodiazepin-3-yl]urea (43% inhibition at 0.02 mM); Homo sapiens [Qiao 2011]
- 1-(cyclohexylmethyl)-3-[2-oxo-1-(2-oxoethyl)-5-phenyl-2,3-dihydro-1H-1,4-benzodiazepin-3-yl]urea (5% inhibition at 0.02 mM); Homo sapiens [Qiao 2011]
- 1-(naphthalen-2-ylmethyl)-3-[2-oxo-1-(2-oxoethyl)-5-phenyl-2,3-dihydro-1H-1,4-benzodiazepin-3-yl]urea (26% inhibition at 0.02 mM); Homo sapiens [Qiao 2011]
- 1-[2-(1H-indol-3-yl)ethyl]-3-[2-oxo-1-(2-oxoethyl)-5-phenyl-2,3-dihydro-1H-1,4-benzodiazepin-3-yl]urea (24% inhibition at 0.02 mM); Homo sapiens [Qiao 2011]
- 1-[2-(naphthalen-2-yl)ethyl]-3-[2-oxo-1-(2-oxoethyl)-5-phenyl-2,3-dihydro-1H-1,4-benzodiazepin-3-yl]urea (45% inhibition at 0.02 mM); Homo sapiens [Qiao 2011]
- 1-naphthalen-1-yl-3-[2-oxo-1-(2-oxoethyl)-5-phenyl-2,3-dihydro-1H-1,4-benzodiazepin-3-yl]urea (7% inhibition at 0.02 mM); Homo sapiens [Qiao 2011]
- 1-naphthalen-2-yl-3-[2-oxo-1-(2-oxoethyl)-5-phenyl-2,3-dihydro-1H-1,4-benzodiazepin-3-yl]urea (30% inhibition at 0.02 mM); Homo sapiens [Qiao 2011]
- 2-(4-chlorophenyl)-2-oxoethyl 4-(benzoylamino)benzoate; Homo sapiens [Chen 2012, Schulz 2012]
- 2-(4-chlorophenyl)-2-oxoethyl 4-[(3,4-diethoxybenzoyl)amino]benzoate; Homo sapiens [Chen 2012, Schulz 2012]
- 2-(4-chlorophenyl)-2-oxoethyl 4-[(3,4-dimethoxybenzoyl)amino]benzoate; Homo sapiens [Chen 2012, Schulz 2012]
- 2-(4-chlorophenyl)-2-oxoethyl 4-[(3-aminobenzoyl)amino]benzoate; Homo sapiens [Chen 2012, Schulz 2012]
- 2-(4-chlorophenyl)-2-oxoethyl 4-[(3-fluorobenzoyl)amino]benzoate; Homo sapiens [Chen 2012, Schulz 2012]
- 2-(4-chlorophenyl)-2-oxoethyl 4-[(3-hydroxybenzoyl)amino]benzoate; Homo sapiens [Chen 2012, Schulz 2012]
- 2-(4-chlorophenyl)-2-oxoethyl 4-[(3-methoxybenzoyl)amino]benzoate; Homo sapiens [Chen 2012, Schulz 2012]
- 2-(4-chlorophenyl)-2-oxoethyl 4-[[3-(benzyloxy)benzoyl]amino]benzoate; Homo sapiens [Chen 2012, Schulz 2012]
- 3-[(acetyloxy)amino]-N-[2-oxo-1-(2-oxoethyl)-5-phenyl-2,3-dihydro-1H-1,4-benzodiazepin-3-yl]benzamide; Homo sapiens [Qiao 2011]
- 3-[(benzyloxy)amino]-N-[2-oxo-1-(2-oxoethyl)-5-phenyl-2,3-dihydro-1H-1,4-benzodiazepin-3-yl]benzamide; Homo sapiens [Qiao 2011]
- 4-[(benzyloxy)amino]-N-[2-oxo-1-(2-oxoethyl)-5-phenyl-2,3-dihydro-1H-1,4-benzodiazepin-3-yl]benzamide; Homo sapiens [Qiao 2011]
- 4-methyl-N-[2-oxo-1-(2-oxoethyl)-5-phenyl-2,3-dihydro-1H-1,4-benzodiazepin-3-yl]benzenesulfonamide (17% inhibition at 0.02 mM); Homo sapiens [Qiao 2011]
- benzyl (3-[[2-oxo-1-(2-oxoethyl)-5-phenyl-2,3-dihydro-1H-1,4-benzodiazepin-3-yl]carbamoyl]phenyl)carbamate; Homo sapiens [Qiao 2011]
- benzyl (4-[[2-oxo-1-(2-oxoethyl)-5-phenyl-2,3-dihydro-1H-1,4-benzodiazepin-3-yl]carbamoyl]phenyl)carbamate; Homo sapiens [Qiao 2011]
- benzyl [4-(2-oxo-2-[[2-oxo-1-(2-oxoethyl)-5-phenyl-2,3-dihydro-1H-1,4-benzodiazepin-3-yl]amino]ethoxy)phenyl]carbamate (23% inhibition at 0.02 mM); Homo sapiens [Qiao 2011]
- haemagglutinin-SUMO-vinylmethylester (a suicide inhibitor, Strep-TEV-HA-SUMO-vinylmethylester); Danio rerio [Schulz 2012]
- haemagglutinin-SUMO-vinylmethylester (a suicide inhibitor, Strep-TEV-HA-SUMO-vinylmethylester. Enzyme USPL1 requires its catalytic cysteine to react with the inhibitor); Homo sapiens [Schulz 2012]
- iodoacetamide (inhibits desumoylation); Mus musculus [Sharma 2013]
- N-[2-oxo-1-(2-oxoethyl)-5-phenyl-2,3-dihydro-1H-1,4-benzodiazepin-3-yl]pyridine-2-carboxamide (7% inhibition at 0.02 mM); Homo sapiens [Qiao 2011]
- naphthalen-2-yl [2-oxo-1-(2-oxoethyl)-5-phenyl-2,3-dihydro-1H-1,4-benzodiazepin-3-yl]sulfamate; Homo sapiens [Qiao 2011]
- phenyl [2-oxo-1-(2-oxoethyl)-5-phenyl-2,3-dihydro-1H-1,4-benzodiazepin-3-yl]carbamate; Homo sapiens [Qiao 2011]
- phenyl [[1-(2-hydroxyethyl)-2-oxo-5-phenyl-2,3-dihydro-1H-1,4-benzodiazepin-3-yl]carbamoyl]carbamate; Homo sapiens [Qiao 2011]
- phenyl [[2-oxo-1-(2-oxoethyl)-5-phenyl-2,3-dihydro-1H-1,4-benzodiazepin-3-yl]carbamoyl]carbamate; Homo sapiens [Qiao 2011]
- phenyl [[2-oxo-1-(4-oxobutyl)-5-phenyl-2,3-dihydro-1H-1,4-benzodiazepin-3-yl]carbamoyl]carbamate; Homo sapiens [Qiao 2011]
- SUMO-1-GG (product inhibition, competitive, inhibits cleavage of the SUMO-1 precursor, SUMO-2 precursor, (SUMO-1)-RanGAP1 conjugate and (SUMO-2)-RanGAP1 conjugate); Homo sapiens [Shen 2006a]
- SUMO-2-GG (product inhibition, competitive, inhibits cleavage of the SUMO-1 precursor, SUMO-2 precursor, (SUMO-1)-RanGAP1 conjugate and (SUMO-2)-RanGAP1 conjugate); Homo sapiens [Shen 2006a]
- tert-butyl [3-([[2-oxo-1-(2-oxoethyl)-5-phenyl-2,3-dihydro-1H-1,4-benzodiazepin-3-yl]carbamoyl]amino)propyl]carbamate (4% inhibition at 0.02 mM); Homo sapiens [Qiao 2011]

IC50:
- 0.00108 mM for 2-(4-chlorophenyl)-2-oxoethyl 4-[[3-(benzyloxy)benzoyl]amino]benzoate (pH and temperature not specified in the publication); Homo sapiens [Schulz 2012]
- 0.00118 mM for 2-(4-chlorophenyl)-2-oxoethyl 4-(benzoylamino)benzoate (pH and temperature not specified in the publication); Homo sapiens [Schulz 2012]
- 0.00174 mM for 2-(4-chlorophenyl)-2-oxoethyl 4-[(3-fluorobenzoyl)amino]benzoate (pH and temperature not specified in the publication); Homo sapiens [Schulz 2012]
- 0.00186 mM for 2-(4-chlorophenyl)-2-oxoethyl 4-[(3-methoxybenzoyl)amino]benzoate (pH and temperature not specified in the publication); Homo sapiens [Schulz 2012]
- 0.00239 mM for 2-(4-chlorophenyl)-2-oxoethyl 4-[(3-methoxybenzoyl)amino]benzoate (pH and temperature not specified in the publication); Homo sapiens [Schulz 2012]
- 0.00354 mM for 2-(4-chlorophenyl)-2-oxoethyl 4-(benzoylamino)benzoate (pH and temperature not specified in the publication); Homo sapiens [Schulz 2012]
- 0.0092 mM for benzyl (3-[[2-oxo-1-(2-oxoethyl)-5-phenyl-2,3-dihydro-1H-1,4-benzodiazepin-3-yl]carbamoyl]phenyl)carbamate (pH and temperature not specified in the publication); Homo sapiens [Qiao 2011]
- 0.0155 mM for benzyl (4-[[2-oxo-1-(2-oxoethyl)-5-phenyl-2,3-dihydro-1H-1,4-benzodiazepin-3-yl]carbamoyl]phenyl)carbamate (pH and temperature not specified in the publication); Homo sapiens [Qiao 2011]
- 0.0212 mM for naphthalen-2-yl [2-oxo-1-(2-oxoethyl)-5-phenyl-2,3-dihydro-1H-1,4-benzodiazepin-3-yl]sulfamate (pH and temperature not specified in the publication); Homo sapiens [Qiao 2011]
- 0.0218 mM for (2Z)-3-(naphthalen-2-yl)-N-[2-oxo-1-(2-oxoethyl)-5-phenyl-2,3-dihydro-1H-1,4-benzodiazepin-3-yl]prop-2-enamide (pH and temperature not specified in the publication); Homo sapiens [Qiao 2011]
- 0.0272 mM for phenyl [[2-oxo-1-(2-oxoethyl)-5-phenyl-2,3-dihydro-1H-1,4-benzodiazepin-3-yl]carbamoyl]carbamate (pH and temperature not specified in the publication); Homo sapiens [Qiao 2011]
- 0.05 mM for 2-(4-chlorophenyl)-2-oxoethyl 4-[(3,4-diethoxybenzoyl)amino]benzoate (above, pH and temperature not specified in the publication); Homo sapiens [Schulz 2012]
- 0.05 mM for 2-(4-chlorophenyl)-2-oxoethyl 4-[(3,4-dimethoxybenzoyl)amino]benzoate (above, pH and temperature not specified in the publication); Homo sapiens [Schulz 2012]
- 0.05 mM for 2-(4-chlorophenyl)-2-oxoethyl 4-[(3-aminobenzoyl)amino]benzoate (above, pH and temperature not specified in the publication); Homo sapiens [Schulz 2012]
- 0.05 mM for 2-(4-chlorophenyl)-2-oxoethyl 4-[(3-hydroxybenzoyl)amino]benzoate (above, pH and temperature not specified in the publication); Homo sapiens [Schulz 2012]
- 0.1 mM for 3-[(acetyloxy)amino]-N-[2-oxo-1-(2-oxoethyl)-5-phenyl-2,3-dihydro-1H-1,4-benzodiazepin-3-yl]benzamide (pH and temperature not specified in the publication); Homo sapiens [Qiao 2011]
- 0.1 mM for 3-[(benzyloxy)amino]-N-[2-oxo-1-(2-oxoethyl)-5-phenyl-2,3-dihydro-1H-1,4-benzodiazepin-3-yl]benzamide (pH and temperature not specified in the publication); Homo sapiens [Qiao 2011]
- 0.1 mM for 4-[(benzyloxy)amino]-N-[2-oxo-1-(2-oxoethyl)-5-phenyl-2,3-dihydro-1H-1,4-benzodiazepin-3-yl]benzamide (pH and temperature not specified in the publication); Homo sapiens [Qiao 2011]
- 0.1 mM for phenyl [2-oxo-1-(2-oxoethyl)-5-phenyl-2,3-dihydro-1H-1,4-benzodiazepin-3-yl]carbamate (pH and temperature not specified in the publication); Homo sapiens [Qiao 2011]
- 0.1 mM for phenyl [[1-(2-hydroxyethyl)-2-oxo-5-phenyl-2,3-dihydro-1H-1,4-benzodiazepin-3-yl]carbamoyl]carbamate (pH and temperature not specified in the publication); Homo sapiens [Qiao 2011]
- 0.1 mM for phenyl [[2-oxo-1-(4-oxobutyl)-5-phenyl-2,3-dihydro-1H-1,4-benzodiazepin-3-yl]carbamoyl]carbamate (pH and temperature not specified in the publication); Homo sapiens [Qiao 2011]

References:
[Xu 2006] Xu, Z.; Chau, S.F.; Lam, K.H.; Chan, H.Y.; Ng, T.B.; Au, S.W. Crystal structure of the SENP1 mutant C603S-SUMO complex reveals the hydrolytic mechanism of SUMO-specific protease (2006), Biochem. J., 398, 345-352.
[Cheng 2007] Cheng, J.; Kang, X.; Zhang, S.; Yeh, E.T. SUMO-specific protease 1 is essential for stabilization of HIF1alpha during hypoxia (2007), Cell, 131, 584-595.
[Bawa-Khalfe 2007] Bawa-Khalfe, T.; Cheng, J.; Wang, Z.; Yeh, E.T. Induction of the SUMO-specific protease 1 transcription by the androgen receptor in prostate cancer cells (2007), J. Biol. Chem., 282, 37341-37349.
[Shen 2006a] Shen, L.; Tatham, M.H.; Dong, C.; Zagorska, A.; Naismith, J.H.; Hay, R.T. SUMO protease SENP1 induces isomerization of the scissile peptide bond (2006), Nat. Struct. Mol. Biol., 13, 1069-1077.
[Yates 2008] Yates, K.E.; Korbel, G.A.; Shtutman, M.; Roninson, I.B.; DiMaio, D. Repression of the SUMO-specific protease Senp1 induces p53-dependent premature senescence in normal human fibroblasts (2008), Aging Cell, 7, 609-621.
[Ohbayashi 2008] Ohbayashi, N.; Kawakami, S.; Muromoto, R.; Togi, S.; Ikeda, O.; Kamitani, S.; Sekine, Y.; Honjoh, T.; Matsuda, T. The IL-6 family of cytokines modulates STAT3 activation by desumoylation of PML through SENP1 induction (2008), Biochem. Biophys. Res. Commun., 371, 823-828.
[Xu 2005] Xu, Z.; Au, S.W. Mapping residues of SUMO precursors essential in differential maturation by SUMO-specific protease, SENP1 (2005), Biochem. J., 386, 325-330.
[Shen 2006b] Shen, L.N.; Dong, C.; Liu, H.; Naismith, J.H.; Hay, R.T. The structure of SENP1-SUMO-2 complex suggests a structural basis for discrimination between SUMO paralogues during processing (2006), Biochem. J., 397, 279-288.
[Witty 2010] Witty, J.; Aguilar-Martinez, E.; Sharrocks, A.D. SENP1 participates in the dynamic regulation of Elk-1 SUMOylation (2010), Biochem. J., 428, 247-254.
[Brems-Eskildsen 2010] Brems-Eskildsen, A.S.; Zieger, K.; Toldbod, H.; Holcomb, C.; Higuchi, R.; Mansilla, F.; Munksgaard, P.P.; Borre, M.; Orntoft, T.F.; Dyrskjot, L. Prediction and diagnosis of bladder cancer recurrence based on urinary content of hTERT, SENP1, PPP1CA, and MCM5 transcripts (2010), BMC Cancer, 10, 646.
[Xu 2011] Xu, Y.; Li, J.; Zuo, Y.; Deng, J. Wang, L.S.; Chen, G.Q.: SUMO-specific protease 1 regulates the in vitro and in vivo growth of colon cancer cells with the upregulated expression of CDK inhibitors (2011), Cancer Lett., 309, 78-84.
[Li 2008] Li, X.; Luo, Y.; Yu, L.; Lin, Y.; Luo, D.; Zhang, H.; He, Y.; Kim, Y.O.; Kim, Y.; Tang, S.; Min, W. SENP1 mediates TNF-induced desumoylation and cytoplasmic translocation of HIPK1 to enhance ASK1-dependent apoptosis (2008), Cell Death Differ., 15, 739-750.
[Dai 2011] Dai, X.Q.; Plummer, G.; Casimir, M.; Kang, Y.; Hajmrle, C.; Gaisano, H.Y.; Manning Fox, J.E.; MacDonald, P.E. SUMOylation regulates insulin exocytosis downstream of secretory granule docking in rodents and humans (2011), Diabetes, 60, 838-847.
[Kim 2005] Kim, Y.H.; Sung, K.S.; Lee, S.J.; Kim, Y.O.; Choi, C.Y.; Kim, Y. Desumoylation of homeodomain-interacting protein kinase 2 (HIPK2) through the cytoplasmic-nuclear shuttling of the SUMO-specific protease SENP1 (2005), FEBS Lett., 579, 6272-6278.
[Bailey 2004] Bailey, D.; O'Hare, P. Characterization of the localization and proteolytic activity of the SUMO-specific protease, SENP1 (2004), J. Biol. Chem., 279, 692-703.
[Bawa-Khalfe 2010] Bawa-Khalfe, T.; Cheng, J.; Lin, S.H.; Ittmann, M.M.; Yeh, E.T. SENP1 induces prostatic intraepithelial neoplasia through multiple mechanisms (2010), J. Biol. Chem., 285, 25859-25866.
[Xu 2010] Xu, Y.; Zuo, Y.; Zhang, H.; Kang, X.; Yue, F.; Yi, Z.; Liu, M.; Yeh, E.T.; Chen, G.; Cheng, J. Induction of SENP1 in endothelial cells contributes to hypoxia-driven VEGF expression and angiogenesis (2010), J. Biol. Chem., 285, 36682-36688.
[Yu 2010] Yu, L.; Ji, W.; Zhang, H.; Renda, M.J.; He, Y.; Lin, S.; Cheng, E.C.; Chen, H.; Krause, D.S.; Min, W. SENP1-mediated GATA1 deSUMOylation is critical for definitive erythropoiesis (2010), J. Exp. Med., 207, 1183-1195.
[Cheng 2004] Cheng, J.; Wang, D.; Wang, Z.; Yeh, E.T. SENP1 enhances androgen receptor-dependent transcription through desumoylation of histone deacetylase 1 (2004), Mol. Cell. Biol., 24, 6021-6028.
[Kaikkonen 2009] Kaikkonen, S.; Jääskeläinen, T.; Karvonen, U.; Rytinki, M.M.; Makkonen, H.; Gioeli, D.; Paschal, B.M.; Palvimo, J.J. SUMO-specific protease 1 (SENP1) reverses the hormone-augmented SUMOylation of androgen receptor and modulates gene responses in prostate cancer cells (2009), Mol. Endocrinol., 23, 292-307.
[Shin 2010] Shin, Y.C.; Liu, B.Y.; Tsai, J.Y.; Wu, J.T.; Chang, L.K.; Chang, S.C. Biochemical characterization of the small ubiquitin-like modifiers of Chlamydomonas reinhardtii (2010), Planta, 232, 649-662.
[Plant 2010] Plant, L.D.; Dementieva, I.S.; Kollewe, A.; Olikara, S.; Marks, J.D.; Goldstein, S.A. One SUMO is sufficient to silence the dimeric potassium channel K2P1 (2010), Proc. Natl. Acad. Sci. USA, 107, 10743-10748.
[Qiao 2011] Qiao, Z.; Wang, W.; Wang, L.; Wen, D.; Zhao, Y.; Wang, Q.; Meng, Q.; Chen, G.; Wu, Y.; Zhou, H. Design, synthesis, and biological evaluation of benzodiazepine-based SUMO-specific protease 1 inhibitors (2011), Bioorg. Med. Chem. Lett., 21, 6389-6392.
[Chen 2012] Chen, Y.; Wen, D.; Huang, Z.; Huang, M.; Luo, Y.; Liu, B.; Lu, H.; Wu, Y.; Peng, Y.; Zhang, J. 2-(4-Chlorophenyl)-2-oxoethyl 4-benzamidobenzoate derivatives, a novel class of SENP1 inhibitors: Virtual screening, synthesis and biological evaluation (2012), Bioorg. Med. Chem. Lett., 22, 6867-6870.
[Yan 2016] Yan, X.M.; Xu, Z.Q.; Zhou, Y.; Wang, J.; Pan, J.; Yuan, L.Q.; Fu, M.C.; Xia, H.L.; Cao, X.; Zhang, T. SENP1 regulates cell migration and invasion in neuroblastoma (2016), Biotechnol. Appl. Biochem., 63, 435-440.
[Chen 2013] Chen, C.H.; Chang, C.C.; Lee, T.H.; Luo, M.; Huang, P.; Liao, P.H.; Wei, S.; Li, F.A.; Chen, R.H.; Zhou, X.Z.; Shih, H.M.; Lu, K.P. SENP1 deSUMOylates and regulates Pin1 protein activity and cellular function (2013), Cancer Res., 73, 3951-3962.
[Sharma 2013] Sharma, P.; Yamada, S.; Lualdi, M.; Dasso, M.; Kuehn, M.R. Senp1 is essential for desumoylating Sumo1-modified proteins but dispensable for Sumo2 and Sumo3 deconjugation in the mouse embryo (2013), Cell Rep., 3, 1640-1650.
[Schulz 2012] Schulz, S.; Chachami, G.; Kozaczkiewicz, L.; Winter, U.; Stankovic-Valentin, N.; Haas, P.; Hofmann, K.; Urlaub, H.; Ovaa, H.; Wittbrodt, J.; Meulmeester, E.; Melchior, F. Ubiquitin-specific protease-like 1 (USPL1) is a SUMO isopeptidase with essential, non-catalytic functions (2012), EMBO Rep., 13, 930-938.
[Cai 2012] Cai, R.; Yu, T.; Huang, C.; Xia, X.; Liu, X.; Gu, J.; Xue, S.; Yeh, E.T.; Cheng, J. SUMO-specific protease 1 regulates mitochondrial biogenesis through PGC-1alpha (2012), J. Biol. Chem., 287, 44464-44470.
[Liu 2014] Liu, B.; Wang, T.; Mei, W.; Li, D.; Cai, R.; Zuo, Y.; Cheng, J. Small ubiquitin-like modifier (SUMO) protein-specific protease 1 de-SUMOylates Sharp-1 protein and controls adipocyte differentiation (2014), J. Biol. Chem., 289, 22358-22364.
[Cubenas-Potts 2013] Cubenas-Potts, C.; Goeres, J.D.; Matunis, M.J. SENP1 and SENP2 affect spatial and temporal control of sumoylation in mitosis (2013), Mol. Biol. Cell, 24, 3483-3495.
[Chow 2014] Chow, K.H.; Elgort, S.; Dasso, M.; Powers, M.A.; Ullman, K.S. The SUMO proteases SENP1 and SENP2 play a critical role in nucleoporin homeostasis and nuclear pore complex function (2014), Mol. Biol. Cell, 25, 160-168.
[Chen 2014] Chen, C.H.; Namanja, A.T.; Chen, Y. Conformational flexibility and changes underlying activation of the SUMO-specific protease SENP1 by remote substrate binding (2014), Nat. Commun., 5, 4968.
[Chow 2012] Chow, K.H.; Elgort, S.; Dasso, M.; Ullman, K.S. Two distinct sites in Nup153 mediate interaction with the SUMO proteases SENP1 and SENP2 (2012), Nucleus, 3, 349-358.
[Wu 2014] Wu, R.; Cui, Y.; Yuan, X.; Yuan, H.; Wang, Y.; He, J.; Zhao, J.; Peng, S. SUMO-specific protease 1 modulates cadmium-augmented transcriptional activity of androgen receptor (AR) by reversing AR SUMOylation (2014), Toxicol. Lett., 229, 405-413.
[Ma 2014] Ma, C.; Wu, B.; Huang, X.; Yuan, Z.; Nong, K.; Dong, B.; Bai, Y.; Zhu, H.; Wang, W.; Ai, K. SUMO-specific protease 1 regulates pancreatic cancer cell proliferation and invasion by targeting MMP-9 (2014), Tumour Biol., 35, 12729-12735.
[Huang 2019] Huang, X.; Zuo, Y.; Wang, X.; Wu, X.; Tan, H.; Fan, Q.; Dong, B.; Xue, W.; Chen, G.Q.; Cheng, J. SUMO-specific protease 1 is critical for myeloid-derived suppressor cell development and function (2019), Cancer Res., 79, 3891-3902 .
[Zhang 2016] Zhang, H.; Wang, Y.; Zhu, A.; Huang, D.; Deng, S.; Cheng, J.; Zhu, M.X.; Li, Y. SUMO-specific protease 1 protects neurons from apoptotic death during transient brain ischemia/reperfusion (2016), Cell Death Dis., 7, e2484 .
[Xia 2016] Xia, W.; Tian, H.; Cai, X.; Kong, H.; Fu, W.; Xing, W.; Wang, Y.; Zou, M.; Hu, Y.; Xu, D. Inhibition of SUMO-specific protease 1 induces apoptosis of astroglioma cells by regulating NF-kappaB/Akt pathways (2016), Gene, 595, 175-179 .
[Zhang 2017] Zhang, X.; Wang, H.; Wang, H.; Xiao, F.; Seth, P.; Xu, W.; Jia, Q.; Wu, C.; Yang, Y.; Wang, L. SUMO-specific cysteine protease 1 promotes epithelial mesenchymal transition of prostate cancer cells via regulating SMAD4 deSUMOylation (2017), Int. J. Mol. Sci., 18, 808 .
[Rodriguez-Castaneda 2018] Rodriguez-Castaneda, F.; Lemma, R.B.; Cuervo, I.; Bengtsen, M.; Moen, L.M.; Ledsaak, M.; Eskeland, R.; Gabrielsen, O.S. The SUMO protease SENP1 and the chromatin remodeler CHD3 interact and jointly affect chromatin accessibility and gene expression (2018), J. Biol. Chem., 293, 15439-15454 .